Compound: Low-density lipoprotein O-phospho-L-serine
KEGG compound C04565

## Properties
  Formula: C4H7N2O6PR2

## Reactions
  ATP + Low-density lipoprotein L-serine <=> ADP + Low-density lipoprotein O-phospho-L-serine (R04403, EC 2.7.11.29)

## Comment
  Generic compound in reaction hierarchy

## Cross-references
  PubChem: 7168
